MNXR103575: RE1920

Reaction: S-adenosyl-L-homocysteine + H(+) + Salsoline-1-carboxylate = S-adenosyl-L-methionine + Salsolinol 1-carboxylate
Mass and charge balanced.
Compounds:
- S-adenosyl-L-homocysteine (MNXM1102167; chebi:57856), C14H20N6O5S, charge 0, SMILES NC1=NC=NC2=C1N=CN2[C@@H]1O[C@H](CSCC[C@H]([NH3+])C(=O)[O-])[C@@H](O)[C@H]1O
- H(+) (MNXM1; mnx:PROTON), H, charge 1, SMILES [H+]
- Salsoline-1-carboxylate (MNXM81436; chebi:174215), C12H15NO4, charge 0, SMILES COC1=CC2=C(C=C1O)CCN[C@@]2(C)C(=O)O
- S-adenosyl-L-methionine (MNXM1363767; chebi:59789), C15H23N6O5S, charge 1, SMILES C[S+](CC[C@H]([NH3+])C(=O)[O-])C[C@H]1O[C@@H](N2C=NC3=C2N=CN=C3N)[C@H](O)[C@@H]1O
- Salsolinol 1-carboxylate (MNXM81437; chebi:179177), C11H13NO4, charge 0, SMILES C[C@]1(C(=O)O)NCCC2=C1C=C(O)C(O)=C2

The same reaction in each source database:
- BiGG RE1920C (RE1920): S-Adenosyl-L-homocysteine + H+ + Salsoline-1-carboxylate = S-Adenosyl-L-methionine + Salsolinol 1-carboxylate
- VMH RE1920C: S-Adenosyl-L-methionine + salsolinol 1-carboxylate => h + S-Adenosyl-L-homocysteine + salsoline-1-carboxylate
